Organism: Aspergillus niger (strain ATCC MYA-4892 / CBS 513.88 / FGSC A1513)

Member: Phosphatidylethanolamine N-methyltransferase, gene cho2, UniProt A2R616, EC 2.1.1.17
  a 1,2-diacyl-sn-glycero-3-phosphoethanolamine + S-adenosyl-L-methionine = a 1,2-diacyl-sn-glycero-3-phospho-N-methylethanolamine + S-adenosyl-L-homocysteine + H(+) [RHEA:11164]
  Location: Endoplasmic reticulum membrane; Multi-pass membrane protein
  Function: Catalyzes the first step of the methylation pathway of phosphatidylcholine biosynthesis, the SAM-dependent methylation of phosphatidylethanolamine (PE) to phosphatidylmonomethylethanolamine (PMME).
  Evidence for the pathway: by sequence model

Pathway: phosphatidylcholine biosynthesis (phospholipid metabolism) in Aspergillus niger (strain ATCC MYA-4892 / CBS 513.88 / FGSC A1513).
